(4R)-limonene degradation: steps and enzymes across species

Class: Terpene metabolism. Curated in 2 organisms.

Members:
- Cytochrome P450 2C19 (EC 1.14.14.1, 1.14.14.53, 1.14.14.51, 1.14.14.52, 1.14.14.75), 1 protein: an organic molecule + reduced [NADPH--hemoprotein reductase] + O2 = an alcohol + oxidized [NADPH--hemoprotein reductase] + H2O + H(+); (5Z,8Z,11Z)-eicosatrienoate + reduced [NADPH--hemoprotein reductase] + O2 = 19-hydroxy-(5Z,8Z,11Z)-eicosatrienoate + oxidized [NADPH--hemoprotein reductase] + H2O + H(+); (5Z,8Z,11Z,14Z)-eicosatetraenoate + reduced [NADPH--hemoprotein reductase] + O2 = 19-hydroxy-(5Z,8Z,11Z,14Z)-eicosatetraenoate + oxidized [NADPH--hemoprotein reductase] + H2O + H(+); (5Z,8Z,11Z,14Z,17Z)-eicosapentaenoate + reduced [NADPH--hemoprotein reductase] + O2 = 19-hydroxy-(5Z,8Z,11Z,14Z,17Z)-eicosapentaenoate + oxidized [NADPH--hemoprotein reductase] + H2O + H(+); (4Z,7Z,10Z,13Z,16Z,19Z)-docosahexaenoate + reduced [NADPH--hemoprotein reductase] + O2 = 21-hydroxy-(4Z,7Z,10Z,13Z,16Z,19Z)-docosahexaenoate + oxidized [NADPH--hemoprotein reductase] + H2O + H(+); (5Z,8Z,11Z,14Z)-eicosatetraenoate + reduced [NADPH--hemoprotein reductase] + O2 = (8R,9S)-epoxy-(5Z,11Z,14Z)-eicosatrienoate + oxidized [NADPH--hemoprotein reductase] + H2O + H(+); (5Z,8Z,11Z,14Z)-eicosatetraenoate + reduced [NADPH--hemoprotein reductase] + O2 = (11R,12S)-epoxy-(5Z,8Z,14Z)-eicosatrienoate + oxidized [NADPH--hemoprotein reductase] + H2O + H(+); (5Z,8Z,11Z,14Z)-eicosatetraenoate + reduced [NADPH--hemoprotein reductase] + O2 = (11S,12R)-epoxy-(5Z,8Z,14Z)-eicosatrienoate + oxidized [NADPH--hemoprotein reductase] + H2O + H(+); (5Z,8Z,11Z,14Z)-eicosatetraenoate + reduced [NADPH--hemoprotein reductase] + O2 = (14R,15S)-epoxy-(5Z,8Z,11Z)-eicosatrienoate + oxidized [NADPH--hemoprotein reductase] + H2O + H(+); (5Z,8Z,11Z,14Z,17Z)-eicosapentaenoate + reduced [NADPH--hemoprotein reductase] + O2 = (17R,18S)-epoxy-(5Z,8Z,11Z,14Z)-eicosatetraenoate + oxidized [NADPH--hemoprotein reductase] + H2O + H(+); (4Z,7Z,10Z,13Z,16Z,19Z)-docosahexaenoate + reduced [NADPH--hemoprotein reductase] + O2 = (19R,20S)-epoxy-(4Z,7Z,10Z,13Z,16Z)-docosapentaenoate + oxidized [NADPH--hemoprotein reductase] + H2O + H(+); (4Z,7Z,10Z,13Z,16Z,19Z)-docosahexaenoate + reduced [NADPH--hemoprotein reductase] + O2 = (19S,20R)-epoxy-(4Z,7Z,10Z,13Z,16Z)-docosapentaenoate + oxidized [NADPH--hemoprotein reductase] + H2O + H(+); (4R)-limonene + reduced [NADPH--hemoprotein reductase] + O2 = (1R,5S)-carveol + oxidized [NADPH--hemoprotein reductase] + H2O + H(+); (4S)-limonene + reduced [NADPH--hemoprotein reductase] + O2 = (1S,5R)-carveol + oxidized [NADPH--hemoprotein reductase] + H2O + H(+); (4S)-limonene + reduced [NADPH--hemoprotein reductase] + O2 = (4S)-perillyl alcohol + oxidized [NADPH--hemoprotein reductase] + H2O + H(+); fenbendazole + reduced [NADPH--hemoprotein reductase] + O2 = 4'-hydroxyfenbendazole + oxidized [NADPH--hemoprotein reductase] + H2O + H(+)
- Cytochrome P450 2C9 (EC 1.14.14.1, 1.14.14.53, 1.14.14.51, 1.14.14.52), 1 protein: an organic molecule + reduced [NADPH--hemoprotein reductase] + O2 = an alcohol + oxidized [NADPH--hemoprotein reductase] + H2O + H(+); (5Z,8Z,11Z,14Z)-eicosatetraenoate + reduced [NADPH--hemoprotein reductase] + O2 = (8R,9S)-epoxy-(5Z,11Z,14Z)-eicosatrienoate + oxidized [NADPH--hemoprotein reductase] + H2O + H(+); (5Z,8Z,11Z,14Z)-eicosatetraenoate + reduced [NADPH--hemoprotein reductase] + O2 = (8S,9R)-epoxy-(5Z,11Z,14Z)-eicosatrienoate + oxidized [NADPH--hemoprotein reductase] + H2O + H(+); (5Z,8Z,11Z,14Z)-eicosatetraenoate + reduced [NADPH--hemoprotein reductase] + O2 = (11R,12S)-epoxy-(5Z,8Z,14Z)-eicosatrienoate + oxidized [NADPH--hemoprotein reductase] + H2O + H(+); (5Z,8Z,11Z,14Z)-eicosatetraenoate + reduced [NADPH--hemoprotein reductase] + O2 = (11S,12R)-epoxy-(5Z,8Z,14Z)-eicosatrienoate + oxidized [NADPH--hemoprotein reductase] + H2O + H(+); (5Z,8Z,11Z,14Z)-eicosatetraenoate + reduced [NADPH--hemoprotein reductase] + O2 = (14R,15S)-epoxy-(5Z,8Z,11Z)-eicosatrienoate + oxidized [NADPH--hemoprotein reductase] + H2O + H(+); (5Z,8Z,11Z,14Z)-eicosatetraenoate + reduced [NADPH--hemoprotein reductase] + O2 = (14S,15R)-epoxy-(5Z,8Z,11Z)-eicosatrienoate + oxidized [NADPH--hemoprotein reductase] + H2O + H(+); (5Z,8Z,11Z,14Z,17Z)-eicosapentaenoate + reduced [NADPH--hemoprotein reductase] + O2 = 8,9-epoxy-(5Z,11Z,14Z,17Z)-eicosatetraenoate + oxidized [NADPH--hemoprotein reductase] + H2O + H(+); (5Z,8Z,11Z,14Z,17Z)-eicosapentaenoate + reduced [NADPH--hemoprotein reductase] + O2 = 11,12-epoxy-(5Z,8Z,14Z,17Z)-eicosatetraenoate + oxidized [NADPH--hemoprotein reductase] + H2O + H(+); (5Z,8Z,11Z,14Z,17Z)-eicosapentaenoate + reduced [NADPH--hemoprotein reductase] + O2 = 14,15-epoxy-(5Z,8Z,11Z,17Z)-eicosatetraenoate + oxidized [NADPH--hemoprotein reductase] + H2O + H(+); (5Z,8Z,11Z,14Z,17Z)-eicosapentaenoate + reduced [NADPH--hemoprotein reductase] + O2 = (17R,18S)-epoxy-(5Z,8Z,11Z,14Z)-eicosatetraenoate + oxidized [NADPH--hemoprotein reductase] + H2O + H(+); cholesterol + reduced [NADPH--hemoprotein reductase] + O2 = 25-hydroxycholesterol + oxidized [NADPH--hemoprotein reductase] + H2O + H(+); 17beta-estradiol + reduced [NADPH--hemoprotein reductase] + O2 = 2-hydroxy-17beta-estradiol + oxidized [NADPH--hemoprotein reductase] + H2O + H(+); estrone + reduced [NADPH--hemoprotein reductase] + O2 = 2-hydroxyestrone + oxidized [NADPH--hemoprotein reductase] + H2O + H(+); (5Z,8Z,11Z,14Z)-eicosatetraenoate + reduced [NADPH--hemoprotein reductase] + O2 = (11R)-hydroxy-(5Z,8Z,12E,14Z)-eicosatetraenoate + oxidized [NADPH--hemoprotein reductase] + H2O + H(+); (5Z,8Z,11Z,14Z)-eicosatetraenoate + reduced [NADPH--hemoprotein reductase] + O2 = (12R)-hydroxy-(5Z,8Z,10E,14Z)-eicosatetraenoate + oxidized [NADPH--hemoprotein reductase] + H2O + H(+); (5Z,8Z,11Z,14Z)-eicosatetraenoate + reduced [NADPH--hemoprotein reductase] + O2 = (15R)-hydroxy-(5Z,8Z,11Z,13E)-eicosatetraenoate + oxidized [NADPH--hemoprotein reductase] + H2O + H(+); (5Z,8Z,11Z,14Z)-eicosatetraenoate + reduced [NADPH--hemoprotein reductase] + O2 = 10-hydroxy-(5Z,8Z,11Z,14Z)-eicosatetraenoate + oxidized [NADPH--hemoprotein reductase] + H2O + H(+); (9Z,12Z)-octadecadienoate + reduced [NADPH--hemoprotein reductase] + O2 = (13R)-hydroxy-(9Z,11E)-octadecadienoate + oxidized [NADPH--hemoprotein reductase] + H2O + H(+); (9Z,12Z)-octadecadienoate + reduced [NADPH--hemoprotein reductase] + O2 = (9R)-hydroxy-(10E,12Z)-octadecadienoate + oxidized [NADPH--hemoprotein reductase] + H2O + H(+); (5Z,8Z,11Z,14Z)-eicosatetraenoate + reduced [NADPH--hemoprotein reductase] + O2 = 19-hydroxy-(5Z,8Z,11Z,14Z)-eicosatetraenoate + oxidized [NADPH--hemoprotein reductase] + H2O + H(+); (5Z,8Z,11Z,14Z)-eicosatetraenoate + reduced [NADPH--hemoprotein reductase] + O2 = 13(S)-hydroxy-(5Z,8Z,11Z,14Z)-eicosatetraenoate + oxidized [NADPH--hemoprotein reductase] + H2O + H(+); (5Z,8Z,11Z,14Z)-eicosatetraenoate + reduced [NADPH--hemoprotein reductase] + O2 = 14,15-epoxy-(5Z,8Z,11Z)-eicosatrienoate + oxidized [NADPH--hemoprotein reductase] + H2O + H(+); (5Z,8Z,11Z,14Z)-eicosatetraenoate + reduced [NADPH--hemoprotein reductase] + O2 = 11,12-epoxy-(5Z,8Z,14Z)-eicosatrienoate + oxidized [NADPH--hemoprotein reductase] + H2O + H(+); (5Z,8Z,11Z,14Z)-eicosatetraenoate + reduced [NADPH--hemoprotein reductase] + O2 = 13-hydroxy-(5Z,8Z,11Z,14Z)-eicosatetraenoate + oxidized [NADPH--hemoprotein reductase] + H2O + H(+); (4R)-limonene + reduced [NADPH--hemoprotein reductase] + O2 = (1R,5S)-carveol + oxidized [NADPH--hemoprotein reductase] + H2O + H(+); (4S)-limonene + reduced [NADPH--hemoprotein reductase] + O2 = (1S,5R)-carveol + oxidized [NADPH--hemoprotein reductase] + H2O + H(+); (4S)-limonene + reduced [NADPH--hemoprotein reductase] + O2 = (4S)-perillyl alcohol + oxidized [NADPH--hemoprotein reductase] + H2O + H(+)

Sub-pathway: (1S,4R)-1-hydroxylimonen-2-one from (4R)-limonene
Step 1 of 3:
- Limonene 1,2-monooxygenase (EC 1.14.13.107), 1 protein: (4S)-limonene + NADPH + O2 + H(+) = limonene 1,2-epoxide + NADP(+) + H2O; (4S)-limonene + NADH + O2 + H(+) = limonene 1,2-epoxide + NAD(+) + H2O; (4R)-limonene + NADH + O2 + H(+) = limonene 1,2-epoxide + NAD(+) + H2O; (4R)-limonene + NADPH + O2 + H(+) = limonene 1,2-epoxide + NADP(+) + H2O
Step 2 of 3:
- Limonene-1,2-epoxide hydrolase (EC 3.3.2.8), 1 protein: limonene 1,2-epoxide + H2O = limonene-1,2-diol
